YWHAB (tyrosine 3-monooxygenase/tryptophan 5-monooxygenase activation protein, beta polypeptide)
Signalling relations curated in SPIKE. Organism: Homo sapiens.

Member of: 14-3-3 (family); activated RAF complex (complex)
Interacts with: WEE1 (Y2H) [PMID 10775038, 17145710]; RAI14 (Y2H) [PMID 15324660, 17145710, 17353931]; SH3BP4 (Y2H) [PMID 17145710]; CDKN1B (Y2H) [PMID 17145710]; PPFIBP1 (Y2H) [PMID 17145710]; FRYL (IP) [PMID 15324660, 17353931]; SLC4A7 (Y2H) [PMID 15324660, 17145710, 17353931]; TSC1 [PMID 15324660]; DFFA (Y2H) [PMID 17145710]; MAPT [PMID 10840038]; CTPS1 (Y2H) [PMID 17145710]; DYRK1A (Y2H) [PMID 17145710]; GPR15 (IP) [PMID 19691494]; RALGPS2 (Y2H) [PMID 15324660, 17145710]; CGN (Y2H) [PMID 17145710, 17353931]; SAMD4B (Y2H) [PMID 15324660, 17145710, 17353931]; KLC4 (Y2H) [PMID 17145710]; MAPK7 (IP) [PMID 16189514]; LRFN1 (Y2H) [PMID 17145710]; DHX15 [PMID 15324660]; MARK2 [PMID 15324659]; TUBB [PMID 15324660]; MARK3 (Y2H) [PMID 15324660, 17145710, 17353931]; PIK3R4 (Y2H) [PMID 15324660, 17145710]; BAD (IP) [PMID 16189514]
Interacts with: RIOK1 [PMID 15324660]; TJP2 (IP) [PMID 15324660, 17353931]; H2AX (IP) [PMID 20000738]; UBC [PMID 15324660]; CSNK1A1 [PMID 19860830]; RACGAP1 (Y2H) [PMID 15324660, 17145710, 17353931]; CDC25A (IP) [PMID 16189514]; ATP5F1A [PMID 15324660]; CDC25B (Y2H) [PMID 10713667]; AFDN (IP) [PMID 15324660, 17353931]; RAF1 (IP) [PMID 16189514]; PAK4 (Y2H) [PMID 17145710]; EFTUD2 (Y2H) [PMID 17145710]; LARP1 (Y2H) [PMID 15324660, 17145710]; UCP2 (IP) [PMID 16189514]; SRSF3 (Y2H) [PMID 17145710]; BID [PMID 12871587]; SRPK1 (Y2H) [PMID 15324660, 17145710]; KIAA0930 (Y2H) [PMID 15324660, 17145710]; PRKDC [PMID 15324660]; CSNK2A1 (Y2H) [PMID 15324660, 17145710, 17353931]; IGF1R (Y2H) [PMID 17145710]; AKAP13 (IP) [PMID 15324660, 17353931]; SRRM2 (Y2H) [PMID 15324660, 17145710, 17353931]; DENND4A (Y2H) [PMID 15324660, 17145710, 17353931]
Interacts with: WDR77 [PMID 15324660]; KLC1 (Y2H) [PMID 15324660, 17145710, 17353931]; MAP3K2 (Y2H) [PMID 15324660, 17145710]; SRC (IP) [PMID 16189514]; TSC2 (Y2H) [PMID 12438239, 17145710]; ITGB1 (IP) [PMID 16189514]; RMDN3 (Y2H) [PMID 15324660, 17145710, 17353931]; FOXK1 (IP) [PMID 17353931]; EPB41L3 (IP) [PMID 15324660, 16713569, 17353931]; CRNKL1 (Y2H) [PMID 17145710]; HSP90AB1 [PMID 15324660]; AP5Z1 [PMID 15324660]; ALS2 (Y2H) [PMID 15324660, 17145710]; BRAF (Y2H) [PMID 15324660, 17145710, 17353931]; HSPA5 [PMID 15324660]; C1QBP [PMID 15324660]; PI4KB (Y2H) [PMID 15324660, 17145710, 17353931]; ACIN1 (Y2H) [PMID 15324660, 17145710]; PARD3 (Y2H) [PMID 15324660, 17145710, 17353931]; RIN1 (IP) [PMID 9144171, 16189514]; ISCU (Y2H) [PMID 17145710]; HSPA1B [PMID 15324660]; SH3BP5L (Y2H) [PMID 17145710]; KIF1C (IP) [PMID 16189514]; TAOK1 (Y2H) [PMID 17145710]
Interacts with: HECTD1 (Y2H) [PMID 17145710]; EPB41L2 (Y2H) [PMID 17145710]; STK38L [PMID 15324660]; MDM4 (IP) [PMID 16511560]; BCL2L11 (Y2H) [PMID 16282323, 17145710]; GAB2 [PMID 19172738]; OSBPL3 (Y2H) [PMID 15324660, 17145710, 17353931]; UCP3 (IP) [PMID 16189514]; USP8 (Y2H) [PMID 15324660, 17145710, 17353931]; KRT18 (IP) [PMID 16189514]; KCNK3 [PMID 12437930]; INSR (Y2H) [PMID 17145710]; PTPN3 (Y2H) [PMID 17145710]; TUBA1A [PMID 15324660]; MICALL1 [PMID 15324660]; ABL1 (Y2H) [PMID 17145710]; KIF5B (Y2H) [PMID 15324660, 17145710, 17353931]; SON [PMID 15324660]; STK38 [PMID 15324660]; PRKCZ (IP) [PMID 16189514]; PIK3R2 [PMID 15324660]; SNRNP200 (Y2H) [PMID 15324660, 17145710]; DOCK4 [PMID 15324660]; MAP3K3 (Y2H) [PMID 14743216, 17145710]; SAP18 (Y2H) [PMID 17145710]
Interacts with: TESK1 (IP) [PMID 16189514]; CRTC2 [PMID 15324660]; RPS6KA1 (IP) [PMID 12618428, 16189514]; FOXO3 [PMID 16751106]; RGS3 [PMID 10862767]; NCKAP1 (Y2H) [PMID 15324660, 17145710, 17353931]; KIF23 (Y2H) [PMID 15324660, 17145710, 17353931]; PPP1R12A [PMID 18094049]; MYCBP2 (Y2H) [PMID 15324660, 17145710]; RABGEF1 (IP) [PMID 15324660, 17353931]; MPRIP (IP) [PMID 15324660, 17353931]; EDC3 (Y2H) [PMID 15324660, 17145710, 17353931]; FRMD6 (Y2H) [PMID 15324660, 17145710]; CDK14 (Y2H) [PMID 17145710]; RADIL [PMID 15324660]; GAPVD1 (Y2H) [PMID 15324660, 17145710]; PRMT5 [PMID 15324660]; TPD52L1 (IP) [PMID 12963375, 16189514]; LBR [PMID 15324660]; LSR (Y2H) [PMID 15324660, 17145710]; SRSF10 [PMID 15324660]; IRS2 (Y2H) [PMID 15324660, 17145710, 17353931]; ZFP36 (IP) [PMID 16189514]; YWHAE (Y2H) [PMID 20936779]; GBF1 (Y2H) [PMID 17145710]